L1CAM: pathway-derived functional interactions
Reactome functional interaction network. Organism: Homo sapiens.

L1CAM is acted on by [catalysis, same complex, shared input] CSNK2A1, CSNK2A2, CSNK2B, EPHB2, MAPK1, RPS6KA1, RPS6KA2, RPS6KA3, RPS6KA4, RPS6KA5, RPS6KA6.
L1CAM is acted on by [catalysis] SRC.
L1CAM is functionally linked, without direction, to [same complex, shared input] ALCAM, ANK1, ANK2, AP2A1, AP2A2, AP2B1, AP2M1, AP2S1, BSG, CD24, CLTA, CLTC, CNTN1, CNTN2, DPYSL2, EGFR, EZR, FGFR1, ITGA2B, ITGA5, ITGA9, ITGAV, ITGB1, ITGB3, KIF4A, KIF4B, LAMA1, LAMB1, LAMC1, NCAM1, NCAN, NRP1, NUMB, RANBP9, SH3GL2, SHTN1, SPTA1, SPTAN1, SPTB, SPTBN1, SPTBN2, SPTBN4, SPTBN5.